cupressuflavone
Mus musculus, Comparative Toxicogenomics Database, MeSH C000600531

Interactions in context:
- cupressuflavone inhibits the reaction [Oxazolone results in increased secretion of HEXB protein] (PMID 29258854)
- cupressuflavone inhibits the reaction [Oxazolone results in increased secretion of IL4 protein] (PMID 29258854)
